Reaction: 1-hexadecanoyl-2-9-hexadecenoyl-sn-glycerol-3-phosphate (MNXM1093525) + CoA (MNXM727276) = (9Z)-hexadecenoyl-CoA (MNXM1364251) + 1-hexadecanoyl-sn-glycero-3-phosphate (MNXM732965)
Not balanced or not checked.
Compounds:
- 1-hexadecanoyl-2-9-hexadecenoyl-sn-glycerol-3-phosphate (MNXM1093525; biggM:pa1601619Z)
- CoA (MNXM727276; chebi:57287), C21H32N7O16P3S, charge -4, SMILES CC(C)(COP(=O)([O-])OP(=O)([O-])OC[C@H]1O[C@@H](N2C=NC3=C2N=CN=C3N)[C@H](O)[C@@H]1OP(=O)([O-])[O-])[C@@H](O)C(=O)NCCC(=O)NCCS
- (9Z)-hexadecenoyl-CoA (MNXM1364251; chebi:61540), C37H60N7O17P3S, charge -4, SMILES CCCCCC/C=C\CCCCCCCC(=O)SCCNC(=O)CCNC(=O)[C@H](O)C(C)(C)COP(=O)([O-])OP(=O)([O-])OC[C@H]1O[C@@H](N2C=NC3=C2N=CN=C3N)[C@H](O)[C@@H]1OP(=O)([O-])[O-]
- 1-hexadecanoyl-sn-glycero-3-phosphate (MNXM732965; chebi:57518), C19H37O7P, charge -2, SMILES CCCCCCCCCCCCCCCC(=O)OC[C@@H](O)COP(=O)([O-])[O-]

The same reaction in each source database:
- BiGG: Coenzyme A + 1-hexadecanoyl-2-9-hexadecenoyl-sn-glycerol-3-phosphate = 1-hexadecanoyl-sn-glycerol 3-phosphate + Hexadecenoyl-CoA (n-C16:1CoA)

Names: 1-Hexadecanoyl-sn-glycerol-3-phosphate O-acyltransferase (C16:1(9Z)) (CoA Substrate)

Source identifiers: BiGG AGPATCOA_PALM_HDE_c
MetaNetX MNXR154495
